Organism: Homo sapiens
Source: PhosphoSitePlus regulatory sites

Modified sites with a known effect (2):
- S511 phosphorylation: NRHLAEHsPYYEAMK | domain HSP90 | process: carcinogenesis, induced; cell growth, induced | PMID 28099845
- S568 phosphorylation: EEKFEDRsPAAECLS | domain HSP90 | process: carcinogenesis, induced; cell growth, induced | PMID 28099845

Protein: TRAP1 (TNF receptor associated protein 1)
Protein type: Chaperone; Heat shock protein
UniProt: Q12931
